CHD1L in Nur77-mediated pathway during hepatocarcinogenesis
Chromosome 1q21 amplification and oncogenes in hepatocellular carcinoma. Leilei Chen, et al. Acta Pharmacol Sin. 2010 Sep;31(9):1165-1171. PMC4002324, Figure 2

The role of CHD1L in Nur77-mediated pathway during hepatocarcinogenesis. In normal condition, Nur77 localizes in nucleus. In response to apoptosis stimuli, Nur77 translocates from nucleus to mitochondria where it binds to Bcl-2 and induces its conformational change, thereby leading to cytochrome c (Cyt c) release into cytoplasm and the initiation of caspase activation and apoptosis. In HCC, CHD1L, which is overexpressed caused by 1q21 amplification, are able to inhibit the nucleus-to-mitochondria translocation of Nur77, resulting in the hindrance of cytochrome c (Cyt c) release, caspase activation and apoptosis.

Possible Homo sapiens genes, matched automatically to the figure's text: NR4A1, CASP2, BCL2, HCCS, CASP3, CASP1, CASP5, CASP4, CASP8, CASP7, CASP12, CASP9, CASP6, CASP14, CHD1L, CASP10
